Xanthenes
Homo sapiens, Comparative Toxicogenomics Database, MeSH D014966

Xanthenes results in decreased activity of protein:
- ABCB1, CYP3A4, UGT1A6 (PMID 18686201)

Interactions in context:
- ABCB1 protein results in increased export of Xanthenes (PMID 25862123)
- ABCB1 protein results in increased transport of Xanthenes (PMID 21436125)
- Calcium deficiency inhibits the reaction [ABCB1 protein results in increased export of Xanthenes] (PMID 25862123)
- [valspodar results in decreased activity of ABCB1 protein] which results in decreased transport of Xanthenes (PMID 21436125)
- Xanthenes binds to and results in increased activity of AHR protein (PMID 28186253)
